Alpha-1,3-mannosyl-glycoprotein 2-beta-N-acetylglucosaminyltransferase (gene MGAT1, UniProt P26572, HMDBP11826, locus 5q35); also called N-glycosyl-oligosaccharide-glycoprotein N-acetylglucosaminyltransferase I, GNT-I, GlcNAc-T I

Organism: Homo sapiens
EC: 2.4.1.101
Specific function: Initiates complex N-linked carbohydrate formation. Essential for the conversion of high-mannose to hybrid and complex N-glycans.

Reactions
Uridine diphosphate-N-acetylglucosamine + 3-(alpha-D-mannosyl)-beta-D-mannosyl-R = Uridine 5'-diphosphate + 3-(2-(N-acetyl-beta-D-glucosaminyl)-alpha-D-mannosyl)-beta-D-mannosyl-R (experimental data)
UDP-N-acetyl-D-glucosamine+ = UDP+ (experimental data; R05983)

Associated metabolites
Uridine diphosphate-N-acetylglucosamine; Uridine 5'-diphosphate

Pathways
N-Glycan biosynthesis (map00510); protein glycosylation

Gene Ontology
Biological process: UDP-N-acetylglucosamine catabolic process; in utero embryonic development; protein N-linked glycosylation via asparagine; post-translational protein modification
Cellular component: Golgi membrane; integral to membrane
Molecular function: metal ion binding; acetylglucosaminyltransferase activity; alpha-1,3-mannosylglycoprotein 2-beta-N-acetylglucosaminyltransferase activity